# Mocetinostat (USAN/INN)
KEGG drug D09641

Properties
* Formula: C23H20N6O
* Exact mass: 396.1699
* Mol weight: 396.44

Efficacy
* Antineoplastic, Histone deacetylase inhibitor

Targets
* HDAC1
* HDAC2
* HDAC3
* HDAC8
* HDAC11

Pathways of the targets
* Cell cycle (hsa04110)
* Notch signaling pathway (hsa04330)
* Pathways in cancer (hsa05200)

Classification
* Target-based classification of drugs > Enzymes > Hydrolases (EC3) > Histone deacetylase > HDAC1
* Target-based classification of drugs > Enzymes > Hydrolases (EC3) > Histone deacetylase > HDAC2
* Target-based classification of drugs > Enzymes > Hydrolases (EC3) > Histone deacetylase > HDAC3
* Target-based classification of drugs > Enzymes > Hydrolases (EC3) > Histone deacetylase > HDAC8
* Target-based classification of drugs > Enzymes > Hydrolases (EC3) > Histone deacetylase > HDAC11

Comment
* Chemical structure group: DG01404

Cross-references
* CAS: 726169-73-9
* PubChem: 124490381
* LigandBox: D09641
